Regulon: IscR regulon
Organism: Clostridium novyi NT
Source: RegPrecise 3
Regulator type: Transcription factor
Regulation mode: repressor
Size: 4 genes in 1 operons
Method: comparative genomics reconstruction; positions are relative to the first gene's start codon
Biological process: Iron-sulfur cluster biogenesis
Effector: Iron-sulfur cluster redox state
Regulator family: Rrf2
Regulator locus tag: NT01CX_2284
Regulog: IscR - Clostridia-1

Regulated operons:
- iscR-iscS-iscU-trmU. Sites: TTAATGTTGACAAAAACACTCGGATTTGA at -82 (score 5.9); AGAATTCATAGTATAACACTCGGATTTAA at -41 (score 5.6). Genes: iscR (NT01CX_2284): Iron-sulfur cluster assembly transcription factor IscR; iscS (NT01CX_2283): Cysteine desulfurase (EC 2.8.1.7); iscU (NT01CX_2282): Iron-sulfur cluster assembly scaffold protein IscU/NifU-like; trmU (NT01CX_2281): tRNA (5-methylaminomethyl-2-thiouridylate)-methyltransferase (EC 2.1.1.61).
